Organism: Aspergillus nidulans FGSC A4
Core enzymes: NRPS, PT (DMATS), PT (DMATS)

Genes, in cluster order
- asqA (ANIA_09236; XP_682505.1; 565 aa, +): transcription factor AsqA
- asqB (ANIA_09235; XP_682504.1; 197 aa, -): epoxide hydrolase AsqB
- asqC (ANIA_09234; XP_682503.1; 347 aa, +): dehydratase AsqC
- asqD (ANIA_09233; XP_682502.1; 400 aa, -): methyltransferase AsqD
- asqE (ANIA_09232; XP_682501.1; 271 aa, +): short-chain dehydrogenase/reductase AsqE
- asqF (ANIA_09231; XP_682500.1; 575 aa, +): FAD-linked oxidoreductase AsqF
- asqG (ANIA_09230; XP_682499.1; 756 aa, -): FAD-dependent monooxygenase AsqG
- asqH2 (ANIA_11202; XP_050468309.1; 421 aa, -): DMATS-type prenyltransferase AsqH2
- asqH1 (ANIA_11194; XP_682498.2; 456 aa, -): DMATS-type prenyltransferase AsqH1
- asqO (ANIA_11201; XP_050468310.1; 365 aa, -): quinolone epoxide rearrangement protein AsqO
- asqI (ANIA_11193; XP_050468311.1; 740 aa, -): cyclopenase AsqI
- asqJ (ANIA_09227; XP_682496.1; 308 aa, +): 2OG-Fe(II)-dependent dioxygenase AsqJ
- asqK (ANIA_09226; XP_682495.1; 2708 aa, +): nonribosomal peptide synthetase AsqK
- asqL (ANIA_09225; XP_682494.1; 493 aa, -): cytochrome P450 monooxygenase AsqL
- asqM (ANIA_09224; XP_682493.1; 443 aa, +): FAD-dependent monooxygenase AsqM
- asqN (ANIA_09223; XP_682492.1; 426 aa, +): methyltransferase AsqN

References: PMID 25251934, doi:10.1002/anie.201407920

The cluster makes aspoquinolones (FunBGCs FBGC00386).